trans-dec-2-enoyl-CoA (Homo sapiens): relations recorded in Recon X
The pairs below are inferred automatically from reactions and complexes. Any citations are for those, not for the pair itself.

trans-dec-2-enoyl-CoA is used to produce acetyl-CoA(4-) [PMID 20558530]; octanoyl-CoA(4-) [PMID 20558530].
trans-dec-2-enoyl-CoA reacts with coenzyme A(4-) [PMID 20558530].